One subsystem of Curated model of A. baumannii AB0057 (BioModels MODEL2406250011), a genome-scale metabolic model of Acinetobacter baumannii AB0057: 9 reactions and 9 genes.

- Fe2+ + Protoporphyrin -> 2 H+ + Protoheme in the cytoplasm. Ferrochelatase, Cytosol, encoded by g.1744.peg.3381.
- Farnesyl diphosphate + H2O + Protoheme -> Heme O + Diphosphate in the cytoplasm. Heme O synthase (EC 2.5.1.-), encoded by g.1744.peg.1268.
- L-Glutamate 1-semialdehyde <-> 5-Amino-4-oxopentanoate in the cytoplasm. Glutamate-1-semialdehyde aminotransferase (EC 5.4.3.8), encoded by g.1744.peg.1267.
- 2 5-Amino-4-oxopentanoate -> 2 H2O + H+ + Porphobilinogen in the cytoplasm. Porphobilinogen synthase (EC 4.2.1.24), encoded by g.1744.peg.3103.
- H2O + 4 Porphobilinogen -> Hydroxymethylbilane + 4 Ammonium in the cytoplasm. Hydroxymethylbilane synthase (EC 2.5.1.61, 4.3.1.8), encoded by g.1744.peg.2230.
- Hydroxymethylbilane -> H2O + Uroporphyrinogen III in the cytoplasm. Uroporphyrinogen-III synthase (EC 4.2.1.75), encoded by g.1744.peg.2345.
- 4 H+ + Uroporphyrinogen III -> 4 CO2 + Coproporphyrinogen III in the cytoplasm. Uroporphyrinogen decarboxylase (uroporphyrinogen III) (EC 4.1.1.37), encoded by g.1744.peg.1405.
- Coproporphyrinogen III + 2 H+ + O2 -> 2 CO2 + 2 H2O + Protoporphyrinogen IX in the cytoplasm. Coproporphyrinogen oxidase (O2 required) (EC 1.3.3.3), encoded by g.1744.peg.2510 or g.1744.peg.2716.
- UroporphyrinogenI + 4 H+ -> 4 CO2 + Coproporphyrinogen I in the cytoplasm. uroporphyrinogen decarboxylase (uroporphyrinogen I) (EC 4.1.1.37), encoded by g.1744.peg.1405.

Subsystem: Heme synthesis